Zbtb16 (MGI:MGI:103222)
GO-CAM causal activity model. Organism: Mus musculus.

Annotated activities:
- Zbtb16 has DNA binding [GO_REF:0000008]
- Zbtb16 acts causally upstream of or within hindlimb morphogenesis (results in morphogenesis of hindlimb) [PMID 10835630]
- Zbtb16 acts causally upstream of or within positive regulation of apoptotic process (occurs in hand) [PMID 10835630]
- Zbtb16 acts causally upstream of or within embryonic pattern specification (occurs in embryo) [PMID 10835630]
- Zbtb16 acts causally upstream of or within negative regulation of cell population proliferation [PMID 10835630]
- Zbtb16 acts causally upstream of or within embryonic pattern specification (occurs in axial skeleton) [PMID 10835630]
- Zbtb16 acts causally upstream of or within regulation of DNA-templated transcription [PMID 10835630]
- Zbtb16 acts causally upstream of or within anterior/posterior pattern specification (occurs in embryo) [PMID 10835630]
- Zbtb16 acts causally upstream of or within negative regulation of DNA-templated transcription [GO_REF:0000008]
- Zbtb16 acts causally upstream of or within embryonic hindlimb morphogenesis (results in morphogenesis of hindlimb) [PMID 10835630]
- Zbtb16 acts causally upstream of or within anterior/posterior pattern specification (occurs in axial skeleton) [PMID 10835630]
- Zbtb16 acts causally upstream of or within skeletal system development (results in development of axial skeleton) [PMID 10835630]
- Zbtb16 acts causally upstream of or within male germ-line stem cell asymmetric division [PMID 15156143]
- Zbtb16 acts causally upstream of or within skeletal system development [PMID 6068186]
- Zbtb16 acts causally upstream of or within forelimb morphogenesis (results in morphogenesis of forelimb) [PMID 10835630]
- Zbtb16 acts causally upstream of or within embryonic limb morphogenesis [MGI:MGI:61278]
- Zbtb16 has protein binding; input Zbtb33 [PMID 10207085]
- Zbtb16 has protein binding; input Skor1 [PMID 15528197]
Other statements:
- Zbtb16 (located in nucleus (part of seminiferous tubule)) [PMID 15156142]
- Zbtb16 (located in nucleus (part of spermatogonium; part of testis)) [PMID 16564520]
- Zbtb16 (located in nucleus) [GO_REF:0000008]
- Zbtb16 (part of transcription repressor complex) [GO_REF:0000008]